HYCC2 (Homo sapiens): relations recorded in Comparative Toxicogenomics Database
This database curates links between chemicals and genes. Its gene-to-gene pairs are inferred by rule, often only because both genes are linked to the same chemical, so the cited papers may not show a direct effect.

HYCC2 has its expression controlled by INS [PMID 28628672].
HYCC2 is affected by 3-isobutyl-1-methyl-7H-xanthine [PMID 28628672]; 4,4'-sulfonyldiphenol [PMID 28628672]; Delta(9)-tetrahydrocannabinol [PMID 16597638]; FR900359 [PMID 37730182]; N(alpha)-methyl-L-tryptophan [PMID 31054353]; benzo[a]pyrene [PMID 27901495]; bisphenol A [PMID 31601247]; caffeine [PMID 35688186]; cisplatin [PMID 27392435]; copper(II) sulfate [PMID 19549813]; coumestrol [PMID 19167446]; cyclosporin A [PMID 21632981, 25562108]; dexamethasone [PMID 28628672]; doxorubicin [PMID 29803840]; entinostat [PMID 27188386]; ethyl methanesulfonate [PMID 23649840]; formaldehyde [PMID 20655997]; fulvestrant [PMID 31601247]; indometacin [PMID 28628672]; leflunomide [PMID 28988120]; methyl methanesulfonate [PMID 23649840]; methylmercury chloride [PMID 28001369]; trichostatin A [PMID 28542535]; urethane [PMID 28818685]; valproic acid [PMID 29154799, 37505509].